A compound

Properties
  Formula: (C6H10O5)n

Reactions
  this compound + H2O <=> Maltodextrin (R03122, EC 3.2.1.54)
  Starch <=> this compound (R11260, EC 2.4.1.19)

Pathways
  Starch and sucrose metabolism (map00500)
  Metabolic pathways (map01100)
  ABC transporters (map02010)

Name of this compound: Cyclomaltodextrin
KEGG compound C00973
Also called: Cyclodextrin

Comment
  n=6-8
  alpha-Cyclodextrin (n=6)
  beta-Cyclodextrin (n=7)
  gamma-Cyclodextrin (n=8)
  Same as: G10546

Cross-references
  PubChem: 4222
